NEDD8-MDP1 (Homo sapiens): relations recorded in Comparative Toxicogenomics Database

NEDD8-MDP1 is affected by S-(1,2-dichlorovinyl)-L-cysteine [PMID 35811015].